Text mining of the figure suggests these Homo sapiens genes: SMAD2, SMAD3, SMAD5, SMAD1, SMAD4
Text mining of the figure suggests these Mus musculus genes: Smad2, Smad3, Smad5, Smad1, Smad4

Caption: Schematic image of TGF-β/SMAD and BMP/SMAD signaling pathway in fibrosis (upper left box, signal activation via TGF-β receptor and ligand attachment; orange and yellow circles/arrows, TGF-β ligands/signaling and BMP ligands/signaling, respectively). Abbreviations: TGF-β, transforming growth factor beta; BMP, bone morphogenetic protein; P, phosphorylation; I-SMAD, inhibitory SMAD; I, TGFβR1; II, TGFβR2.
Paper: TGF-β Pathway in Salivary Gland Fibrosis. Xianglan Zhang, et al. Int J Mol Sci. 2020 Dec;21(23):9138. PMC7730716, F1
Pathway figure: Schematic image of TGFB/SMAD and BMP/SMAD signaling pathway in fibrosis (upper left box, signal activation via TGFB receptor and ligand attachment; orange and yellow circles/arrows, TGFB ligands/signaling and BMP ligands/signaling, respectively)
